Enzyme: alpha-1,3-mannosyl-glycoprotein 4-beta-N-acetylglucosaminyltransferase
EC 2.4.1.145
Class: Transferases > Glycosyltransferases > Hexosyltransferases
Systematic name: UDP-N-acetyl-alpha-D-glucosamine:N-acetyl-beta-D-glucosaminyl-(1->2)-alpha-D-mannosyl-(1->3)-beta-D-mannosyl-glycoprotein 4-beta-N-acetyl-D-glucosaminyltransferase (configuration-inverting)
Also called: N-acetylglucosaminyltransferase IV; N-glycosyl-oligosaccharide-glycoprotein N-acetylglucosaminyltransferase IV; beta-acetylglucosaminyltransferase IV; uridine diphosphoacetylglucosamine-glycopeptide beta4-acetylglucosaminyltransferase IV; alpha-1,3-mannosylglycoprotein beta-1,4-N-acetylglucosaminyltransferase; GnTIV; UDP-N-acetyl-D-glucosamine:3-[2-(N-acetyl-beta-D-glucosaminyl)-alpha-D-mannosyl]-glycoprotein 4-beta-N-acetyl-D-glucosaminyltransferase

## Reaction
* UDP-N-acetyl-alpha-D-glucosamine + beta-D-GlcNAc-(1->2)-alpha-D-Man-(1->3)-[beta-D-GlcNAc-(1->2)-alpha-D-Man-(1->6)]-beta-D-Man-(1->4)-beta-D-GlcNAc-(1->4)-beta-D-GlcNAc-N-Asn-[protein] = UDP + beta-D-GlcNAc-(1->2)-[beta-D-GlcNAc-(1->4)]-alpha-D-Man-(1->3)-[beta-D-GlcNAc-(1->2)-alpha-D-Man-(1->6)]-beta-D-Man-(1->4)-beta-D-GlcNAc-(1->4)-beta-D-GlcNAc-N-Asn-[protein]

## Reactions in KEGG
* UDP-N-acetyl-alpha-D-glucosamine + N-Acetyl-beta-D-glucosaminyl-1,2-alpha-D-mannosyl-1,3-(R1)-beta-D-mannosyl-R2 <=> UDP + N-Acetyl-beta-D-glucosaminyl-1,4-(N-acetyl-beta-D-glucosaminyl-1,2)-alpha-D-mannosyl-1,3-beta-D-mannosyl-R (R04662)
* UDP-N-acetyl-D-glucosamine + G00015 <=> UDP + G00020 (R05987)

## Substrates
* UDP-N-acetyl-alpha-D-glucosamine; beta-D-GlcNAc-(1->2)-alpha-D-Man-(1->3)-[beta-D-GlcNAc-(1->2)-alpha-D-Man-(1->6)]-beta-D-Man-(1->4)-beta-D-GlcNAc-(1->4)-beta-D-GlcNAc-N-Asn-[protein]

## Products
* UDP; beta-D-GlcNAc-(1->2)-[beta-D-GlcNAc-(1->4)]-alpha-D-Man-(1->3)-[beta-D-GlcNAc-(1->2)-alpha-D-Man-(1->6)]-beta-D-Man-(1->4)-beta-D-GlcNAc-(1->4)-beta-D-GlcNAc-N-Asn-[protein]

## Pathways
* N-Glycan biosynthesis (map00510)
* Various types of N-glycan biosynthesis (map00513)
* Metabolic pathways (map01100)

## Comment
* Requires Mn2+. The enzyme, found in vertebrates, participates in the processing of N-glycans in the Golgi apparatus. By adding a glucosaminyl residue to biantennary N-linked glycans, it enables the synthesis of tri- and tetra-antennary complexes.

## Orthologs
* alpha-1,3-mannosylglycoprotein beta-1,4-N-acetylglucosaminyltransferase A/B (MGAT4A_B, K00738): human MGAT4B, MGAT4A, MGAT4D
* alpha-1,3-mannosylglycoprotein beta-1,4-N-acetylglucosaminyltransferase C (MGAT4C, K13748): human MGAT4C

## History
* EC 2.4.1.145 created 1984, modified 2001 (EC 2.4.1.51 created 1972, part incorporated 1984), modified 2018

## References
* Gleeson PA and Schachter H. Control of glycoprotein synthesis. J Biol Chem 258:6162-73 (1983) PMID:6222042
* Oguri S et al. Purification and characterization of UDP-N-acetylglucosamine: alpha1,3-D-mannoside beta1,4-N-acetylglucosaminyltransferase (N-acetylglucosaminyltransferase-IV) from bovine small intestine. J Biol Chem 272:22721-7 (1997) PMID:9278430
* Minowa MT et al. cDNA cloning and expression of bovine UDP-N-acetylglucosamine: alpha1, 3-D-mannoside beta1,4-N-acetylglucosaminyltransferase IV. J Biol Chem 273:11556-62 (1998) PMID:9565571
* Yoshida A et al. Tissue specific expression and chromosomal mapping of a human UDP-N-acetylglucosamine: alpha1,3-d-mannoside beta1, 4-N-acetylglucosaminyltransferase. Glycobiology 9:303-10 (1999) PMID:10024668
* Yoshida A et al. A novel second isoenzyme of the human UDP-N-acetylglucosamine:alpha1,3-D-mannoside beta1,4-N-acetylglucosaminyltransferase family: cDNA cloning, expression, and chromosomal assignment. Glycoconj J 15:1115-23 (1998) PMID:10372966
* Takamatsu S et al. Physiological and glycomic characterization of N-acetylglucosaminyltransferase-IVa and -IVb double deficient mice. Glycobiology 20:485-97 (2010) PMID:20015870
